TLX1 (T-cell leukemia homeobox 1)
Signalling relations curated in SPIKE. Organism: Homo sapiens.

- Upstream: TLX1 regulates (effect not stated) TLX1 by transcription regulation [Brendolan 2005, PMID 15944191]
- Downstream: TLX1 activates (+) ALDH1A1 by transcription regulation [Rice 2008, PMID 18082256]
- Downstream: TLX1 regulates (effect not stated) NR4A3 by transcription regulation [Hoffmann 2004, PMID 15384172]
- Downstream: TLX1 regulates (effect not stated) WT1 by transcription regulation [Koehler 2000, PMID 10822272]
- Downstream: TLX1 regulates (effect not stated) VEGFC by transcription regulation [Brendolan 2005, PMID 15944191]
- Downstream: TLX1 regulates (effect not stated) ALDH1A1 by transcription regulation [Brendolan 2005, PMID 15944191]
- Downstream: TLX1 regulates (effect not stated) KIT by transcription regulation [Brendolan 2005, PMID 15944191]
- Downstream: TLX1 regulates (effect not stated) TLX1 by transcription regulation [Brendolan 2005, PMID 15944191]
- Downstream: TLX1 regulates (effect not stated) SMARCD3 by transcription regulation [Hoffmann 2004, PMID 15384172]
- Downstream: TLX1 regulates (effect not stated) NFKB2 by transcription regulation [Hoffmann 2004, PMID 15384172]
- Downstream: TLX1 regulates (effect not stated) CCNB1 by transcription regulation [Chen 2006, PMID 16407851]
- Downstream: TLX1 regulates (effect not stated) ASCL1 by transcription regulation [Riz 2009, PMID 19250647]
- Downstream: TLX1 regulates (effect not stated) FHL1 by transcription regulation [Rice 2008, PMID 18073142]
- Downstream: TLX1 regulates (effect not stated) CCND2 by transcription regulation [Chen 2006, PMID 16407851]
- Interacts with: CENPB [PMID 16357834]; PPP2CB [PMID 9009195]; PPP1CC [PMID 9009195]; PPA1 [PMID 9009195]; PBX1 [PMID 15944191]; CTF1 [PMID 10327073]; CREBBP [PMID 17213805]; TLE1 [PMID 19250647]; PPP2CA [PMID 9009195]